MYL9 (myosin, light chain 9, regulatory)
Signalling relations curated in SPIKE. Organism: Homo sapiens.

- Member of: RLC (muscle) (family)
- Upstream: DAPK3 activates (+) MYL9 by phosphorylation [Niiro 2001, PMID 11384979]
- Interacts with: MYH9 (IP) [PMID 16169070]